Nmi (MGI:MGI:1928368)
GO-CAM causal activity model. Organism: Mus musculus.

Annotated activities:
- Nmi has heat shock protein binding; input Hsph1 [PMID 25088258]
- Nmi has molecular adaptor activity [PMID 9989503]
- Nmi acts causally upstream of or within negative regulation of innate immune response [PMID 23956435]
- Nmi acts causally upstream of or within negative regulation of type I interferon production [PMID 23956435]
- Nmi acts in positive regulation of receptor signaling pathway via STAT [PMID 25088258]
- Nmi acts in response to heat [PMID 25088258]
- Nmi acts causally upstream of or within negative regulation of interferon-beta production [PMID 23956435]
- Nmi acts causally upstream of or within negative regulation of interferon-alpha production [PMID 23956435]
- Nmi acts causally upstream of or within positive regulation of protein K48-linked ubiquitination [PMID 23956435]
- Nmi has protein binding; input Nmi [PMID 23956435]
Other statements:
- Nmi (active in cytoplasm) [PMID 25088258]
- Nmi (active in nucleus) [PMID 25088258]